Reaction: Mycolate compounds (all) = Keto mycolate (1 cyclopropanated rings)
Not balanced or not checked.
Compounds:
- Mycolate compounds (all) (MNXM1934; biggM:rmyc)
- Keto mycolate (1 cyclopropanated rings) (MNXM5196; biggM:mkmycolate)

The same reaction in each source database:
- BiGG: Mycolate compounds (all) = Keto mycolate (1 cyclopropanated rings)
- ModelSEED: keto mycolate (1 cyclopropanated rings) = mycolate compounds (all)

Names: mycolic-acid-conglomeration-flux; MYCFLUX5; mycolic acid conglomeration flux

Source identifiers: BiGG MYCFLUX5, ModelSEED rxn10652
MetaNetX MNXR101783
